a cis,cis-delta17,29-C48:2-[acp] (cpd28409) in ModelSEED biochemistry

formula C62H116N3O9PR2S, charge 0; SMILES *[NH2+][C@@H](COP(=O)([O-])OCC(C)(C)[C@@H](O)C(=O)NCCC(=O)NCCSC(=O)CCCCCCCCCCCCCCC/C=C\CCCCCCCCCC/C=C\CCCCCCCCCCCCCCCCCC)C(*)=O

Synonyms: cis-cis-D17-29-C48-2-ACPs

MetaCyc cis-cis-D17-29-C48-2-ACPs

Formed in:
- NADH + H+ + a trans-delta2-cis,cis-delta17,29-C48:3-[acp] <=> NAD + a cis,cis-delta17,29-C48:2-[acp] (rxn26705, EC 1.3.1.10)
Consumed in:
- Malonyl-acyl-carrierprotein- + a cis,cis-delta17,29-C48:2-[acp] <=> CO2 + Holo-ACP-Synthases + a cis,cis-delta19,31-3-oxo-C50:2-[acp] (rxn26712, EC 2.3.1.179)
- Malonyl-acyl-carrierprotein- + a cis,cis-delta17,29-C48:2-[acp] <=> CO2 + ACP + a cis,cis-delta19,31-3-oxo-C50:2-[acp] (rxn44941)